Text mining of the figure suggests these Homo sapiens genes: NFATC3, PPP3CC, PPP3R2, SLC8A1, PPP3CB, PPP3R1, PPP3CA

Caption: . Working model illustrating the multiple targets of miR-185 in the calcium-dependent cardiac hypertrophy signaling pathway.
Paper: miR-185 Plays an Anti-Hypertrophic Role in the Heart via Multiple Targets in the Calcium-Signaling Pathways. Jin Ock Kim, et al. PLoS One. 2015;10(3):e0122509. PMC4358957, F6
Pathway figure: miR-185 Plays an Anti-Hypertrophic Role in the Heart via Multiple Targets in the Calcium-Signaling Pathways
